# PPP1R9A
Organism: Homo sapiens
Identifier: Q9ULJ8
Protein name: Neurabin-1

Regulation collected from pathway and interaction resources:
- RPS6KB1 (Ribosomal protein S6 kinase beta-1) acts on PPP1R9A [HINT, HPRD, PhosphoPoint; PMID 12052877, 9653190]
- PRKACA (cAMP-dependent protein kinase catalytic subunit alpha) acts on PPP1R9A [PhosphoSite, iPTMnet; PMID 10504266]
- AR (Androgen receptor) regulates transcription of PPP1R9A [HTRIdb; PMID 20610535]
- Phosphorylation at Ser460 by PRKACA [PhosphoSite]
- Binding partners, no direction known: PPP1CA [HINT, HPRD; PMID 10504266, 12052877, 20305656, 28330616, 33961781]

Intercellular roles and location: intracellular